Slc7a5 (MGI:MGI:1298205)
Organism: Mus musculus
Type: Gene Ontology causal activity model

Annotated activities:
- Slc7a5 has L-amino acid transmembrane transporter activity [direct assay: PMID 15659399]
- Slc7a5 acts causally upstream of or within L-amino acid transport [direct assay: PMID 15659399]